References for The Oligo(aryl-triazole) Anion Transporter (OAT-AT) Family (TC 2.B.28)
============================================================

Chen, S., S. Zhang, C. Bao, C. Wang, Q. Lin, and L. Zhu. (2016). Oligo(aryl-triazole)s CHCl- interactions guide chloride efficient and selective transmembrane transport. Chem Commun (Camb) 52: 13132-13135.